Organism: Erwinia tasmaniensis (strain DSM 17950 / CFBP 7177 / CIP 109463 / NCPPB 4357 / Et1/99)

Member: Phosphate acyltransferase, gene plsX (ETA_20250), UniProt B2VDK8, EC 2.3.1.274
  a fatty acyl-[ACP] + phosphate = an acyl phosphate + holo-[ACP] [RHEA:42292]
  Location: Cytoplasm
  Function: Catalyzes the reversible formation of acyl-phosphate (acyl-PO(4)) from acyl-[acyl-carrier-protein] (acyl-ACP). This enzyme utilizes acyl-ACP as fatty acyl donor, but not acyl-CoA.
  Evidence for the pathway: by sequence model
Member: Glycerol-3-phosphate acyltransferase, gene plsY (ETA_04190), UniProt B2VGJ1, EC 2.3.1.275
  an acyl phosphate + sn-glycerol 3-phosphate = a 1-acyl-sn-glycero-3-phosphate + phosphate [RHEA:34075]
  Location: Cell inner membrane; Multi-pass membrane protein
  Function: Catalyzes the transfer of an acyl group from acyl-phosphate (acyl-PO(4)) to glycerol-3-phosphate (G3P) to form lysophosphatidic acid (LPA). This enzyme utilizes acyl-phosphate as fatty acyl donor, but not acyl-CoA or acyl-ACP.
  Evidence for the pathway: by sequence model

Pathway: phospholipid metabolism (lipid metabolism) in Erwinia tasmaniensis (strain DSM 17950 / CFBP 7177 / CIP 109463 / NCPPB 4357 / Et1/99).
